Caption: Co-expression network of PheCAD genes with lignin biosynthesis pathway genes. (A) Positive correlation of PheCAD genes with lignin biosynthesis pathway genes; (B) negative correlation of PheCAD genes with lignin biosynthesis pathway genes. Pink-coloured boxes indicate the PheCAD genes and violet boxes indicate the other lignin biosynthesis genes.
Paper: Homo- and Hetero-Dimers of CAD Enzymes Regulate Lignification and Abiotic Stress Response in Moso Bamboo. Naresh Vasupalli, et al. Int J Mol Sci. 2021 Dec;22(23):12917. PMC8657895, F4
Pathway figure: Homo- and Hetero-Dimers of CAD Enzymes Regulate Lignification and Abiotic Stress Response in Moso Bamboo
